Minocycline (cpd04461) in ModelSEED biochemistry

formula C23H27N3O7, charge 0, mass 456.0; SMILES CN(C)c1ccc(O)c2c1C[C@H]1C[C@H]3[C@H]([NH+](C)C)C([O-])=C(C(N)=O)C(=O)[C@@]3(O)C(O)=C1C2=O; InChIKey DYKFCLLONBREIL-KVUCHLLUSA-N

Synonyms: (1S,4aS,11aR,12aS)-3-carbamoyl-10-(dimethylamino)-1-(dimethylazaniumyl)-4a,5,7-trihydroxy-4,6-dioxo-1,4,4a,6,11,11a,12,12a-octahydrotetracen-2-olate

KEGG C07225; ChEBI 77906; BiGG mincyc

Formed in:
- H+ [outside] + Minocycline [inside] <=> H+ [inside] + Minocycline [outside] (rxn50352)
- Minocycline [inside] <=> Minocycline [outside] (rxn50353)